Organisms with evidence: Solanum lycopersicum
Source: PlantCyc 17.0

Reaction steps:
1. cholesterol + a reduced [NADPH-hemoprotein reductase] + dioxygen => (22R)-22-hydroxycholesterol + an oxidized [NADPH-hemoprotein reductase] + H2O (EC 1.14.14)
   enzyme: cholesterol 22-hydroxylase [Solanum tuberosum], encoded by GAME6; evidence: PMID 27307258. Note: Searching the potato unigene database for cytochrome P450 dependent oxygenases expressed mainly in flowers and tuber sprouts of Solanum tuberosum allowed the identification of the PGA2 gene, probably encoding for a steroid 22-hydroxylase. The PGA2 cDNA has a 52% amino acid sequence identity with another potato cytochrome P450 protein, encoded by PAG1 and shows a 45% sequence homology with an cytochrome P450 enzyme (CYP72A154) from Glycorrhiza uralensis involved in the biosynthesis of the triterpenoid saponin glycyrrhizin. The PGA2 has been found to be located at chromosome 7. The molecular function of the PGA2 encoded protein was shown in in vitro and in vivo experiments. RNAi downregulated PGA2 plants showed an significant lower content of steroidal glycoalkaloids (SGA) such as solanidine coinciding with lower transcripts of the PGA2 gene. In addition, PGA2 downregulated plants accumulated cholesterol and minor amounts of (25S)-26-hydroxycholesterol. In vitro expression of the PGA2 gene in insect cells ( Spodoptera frugiperda) confirmed the formation of (22R)-hydroxycholesterol from cholesterol under addition of NADPH. The accumulation of cholesterol in PGA2 downregulated potato plants and the conversion of cholesterol into (22R)-hydroxycholesterol of the recombinant expressed PGA2 protein clearly confirmed the molecular function of the PGA2 encoded protein as cholesterol 22-hydroxylase.
   enzyme: enzyme [Solanum tuberosum], encoded by Soltu.DM.07G014190
2. (22R)-22-hydroxycholesterol + dioxygen + a reduced [NADPH-hemoprotein reductase] => (22R)-22,26-dihydroxycholesterol + H2O + an oxidized [NADPH-hemoprotein reductase] (EC 1.14.14)
   enzyme: 22-hydroxycholesterol 26-hydroxylase [Solanum lycopersicum], encoded by GAME8; evidence: PMID 23788733. Note: GAME8 (Glycoalkaloid metabolism 8), a gene presumably encoding for a cytochrome P450 dependent monooxygenase was identified in Solanum lycopersicum and silenced using the virus-induced gene silencing (VIGS) assay. GAME8 belongs to a group of genes which are clustered on chromosome 7 assumed to be involved in the biosynthesis of the steroidal alkaloid α-tomatine. GAME8 silenced plants accumulated (22R)-hydroxycholesterol (both R- and S-isomers) indicating the molecular function of the encoded protein as 22-hydroxycholesterol 26-hydroxylase.
   enzyme: 22-hydroxycholesterol 26-hydroxylase [Solanum tuberosum], encoded by PGA1; evidence: PMID 27307258. Note: Searching the potato unigene database for cytochrome P450 dependent oxygenases expressed mainly in flowers and tuber sprouts of Solanum tuberosum allowed the identification of the PGA1 gene, probably encoding for a steroid 26-hydroxylase. The PGA1 cDNA has a 52% amino acid sequence identity with another potato cytochrome P450 protein, encoded by PAG2 and also shows a high sequence homology with an cytochrome P450 enzyme (CYP72A154) from Glycorrhiza uralensis involved in the biosynthesis of the triterpenoid saponin glycyrrhizin. The PGA1 has been found to be located at chromosome 6. The molecular function of the PGA1 encoded protein was shown in in vitro and in vivo experiments. RNAi downregulated PGA1 plants showed an significant lower content of steroidal glycoalkaloids (SGA) such as solanidine coinciding with lower expression values of the PGA1 gene. In addition, PGA1 downregulated plants accumulated (22R)-hydroxycholesterol and derivates such as enantiomers of that compound, but did not accept cholesterol as substrate. In vitro expression of the PGA1 gene in insect cells ( Spodoptera frugiperda) confirmed the formation of 22,26-dihydroxycholesterol from (22R)-hydroxycholesterol under addition of NADPH. The accumulation of (22R)-hydroxycholesterol in PGA1 downregulated potato plants and the conversion of (22R)-hydroxycholesterol into 22,26-dihydroxycholesterol of the recombinant expressed PGA1 protein clearly confirmed the molecular function of the PGA1 encoded protein as 22-hydroxycholesterol 26-hydroxylase.
   enzyme: enzyme [Solanum tuberosum], encoded by Soltu.DM.06G018370
3. (22R)-22,26-dihydroxycholesterol + 2-oxoglutarate + dioxygen => 16α,22,26-trihydroxycholesterol + succinate + CO2 (EC 1.14.11)
   no enzyme is linked to this step in the database
4. 16α,22,26-trihydroxycholesterol + an oxidized electron carrier => furostanol-26-alcohol + a reduced two electron carrier
   no enzyme is linked to this step in the database
5. furostanol-26-alcohol + dioxygen + a reduced [NADPH-hemoprotein reductase] => furostanol-26-aldehyde + H2O + an oxidized [NADPH-hemoprotein reductase] (EC 1.14.19)
   enzyme: 22-hydroxycholesterol 26-oxidase [Solanum lycopersicum], encoded by GAME4; evidence: PMID 23788733, 19415927. Note: GAME4 (Glycoalkaloid metabolism 4), a gene presumably encoding for a cytochrome P450 dependent oxygenase was identified in Solanum lycopersicum and characterized in transgenic plants where GAME4 had been silenced or overexpressed. Together with the putative transaminase GAME12, GAME4 is located on chromosome 12, hence outside the main gene cluster for the biosynthesis of the steroidal alkaloid α-tomatine located on chromosome 7. GAME4 silenced plants were defined by severely decreased amounts of the steroidal alkaloid α-tomatine and increased the amount of steroidal saponins such as uttroside B indicating that the GAME4 encoded protein represented an branch point in the biosynthesis towards α-tomatine before the introduction of nitrogen. Moreover, GAME4 overexpressing plants significantly increased the production of α-tomatine and esculeoside A, the latter being known to be formed from α-tomatine during tomato ripening.
6. furostanol-26-aldehyde + an aminated amino group donor => 26-amino-furostanol + a deaminated amino group donor (EC 2.6.1)
   enzyme: furostanol 26-aldehyde transaminase [Solanum lycopersicum], encoded by GAME12; evidence: PMID 23788733. Note: GAME12 (Glycoalkaloid metabolism 12), a gene presumably encoding for a transaminase was identified in Solanum lycopersicum and silenced using the virus-induced gene silencing (VIGS) assay. Together with the putative cytochrome P450 oxygenase GAME4, GAME12 is located on chromosome 12, hence outside the main gene cluster for the biosynthesis of the steroidal alkaloid α-tomatine located on chromosome 7. GAME12 and GAME4 have been shown to be highly coexpressed. GAME12 silenced plants accumulated nitrogen-lacking steroidal saponins such as the furostanol-type saponin furostanol-26-alcohol indicating the molecular function of the GAME12 encoded protein in the α-tomatine biosynthetic pathway as furostanol 26-aldehyde transaminase.
7. 26-amino-furostanol => dehydrotomatidine + H2O + H+
   no enzyme is linked to this step in the database
8. dehydrotomatidine + NADP+ => tomatid-4-en-3-one + NADPH + H+
   no enzyme is linked to this step in the database
9. tomatid-4-en-3-one + NADPH + H+ => tomatid-3-one + NADP+
   no enzyme is linked to this step in the database
10. tomatid-3-one + NADPH + H+ <=> tomatidine + NADP+
   no enzyme is linked to this step in the database
11. tomatidine + UDP-α-D-galactose => tomatidine galactoside + UDP + H+ (EC 2.4.1)
   enzyme: tomatidine 3-O-galactosyltransferase [Solanum lycopersicum], encoded by GAME1; activated by 2-sulfanylethan-1-ol; inhibited by UTP, Triton X-100, N-ethylmaleimide, Zn2+, UDP, Cu2+, Hg2+; evidence: PMID 23788733, 22180624. Note: The gene presumably encoding for a steroidal alkaloid galactosyltransferase was identified in Solanum lycopersicum using the nucleic acid sequence of the galactosyltransferase encoded by SGT1 from Solanum tuberosum. The tomato gene named GAME1 (Glycoalkaloid metabolism 1) exhibited a 91% amino acid identity with the potato SGT1 gene. GAME1 was localized to chromosome 7 and shown to cluster with 6 coexpressed genes involved in the biosynthesis of glycoalkaloids in Solanum lycopersicum. GAME1 was recombinant expressed in E. coli, purified and subjected to biochemical assays. It could be demonstrated that the GAME1 encoded protein was very specific for tomatidine and UDP-α-D-galactose producing tomatidine galactoside in the process. In addition, metabolic profiling of GAME1 silenced plants revealed a changed composition of steroidal alkaloids with a strong reduction of α-tomatine and the accumulation of the tomatidine galactoside precursors solasodine and tomatidine strongly indicating the molecular function of the GAME1 encoded protein as tomatidine 3-O-β-D-galactosyltransferase. Furthermore, the GAME1 encoded protein also galactosylated solasodine substantially forming solasodine 3-O-β-D-galactoside with a relative activity of 82.3% in comparison to tomatidine. The addition of α-D-galactopyranose to tomatidine is the first step in building the lycotetraose moiety characteristic for α-tomatine [PMID 22180624, 23788733]. Earlier studies with crude and partially purified enzyme preparations from tomato leaves had already shown the existence of the tomatidine galactosyltransferase and the ascertainment of some of the proteins physico-chemical properties. However, at this time the enzyme could not be linked to an coding gene. GAME1 is developmentally expressed in tomato with its highest expression in green fruits and leaves and decreased expression in ripening fruits. The latter was confirmed by an inhibitor of the ethylene signaling pathway, i.e. 1-methylcyclopropene which showed that GAME1 expression is negatively correlated to the formation of ethylene associated to fruit ripening.
12. tomatidine galactoside + UDP-α-D-glucose => γ-tomatine + UDP + H+ (EC 2.4.1)
   enzyme: tomatine galactoside glucosyltransferase [Solanum lycopersicum], encoded by GAME17; evidence: PMID 23788733. Note: The cDNA of GAME17 (Glycoalkaloid metabolism 17), a gene presumably encoding for a steroidal alkaloid glucosyltransferase in Solanum lycopersicum, was identified and recombinant expressed in E. coli, partially purified and studied with regard to substrate specificity and catalytic properties. GAME17 belongs to a group of genes which are clustered on chromosome 7 and are coexpressed with the tomatidine galactosyltransferase encoded by GAME1 being involved in the biosynthesis of the steroidal alkaloid α-tomatine. In vitro incubation of the recombinant GAME17 encoded protein showed a pronounced specificity towards tomatidine galactoside and UDP-α-D-glucose generating γ-tomatine. Other partially glycosylated alkaloidal intermediates such as γ-tomatine or β1-tomatine were not accepted as substrates. The molecular function of the tomatine galactoside glucosyltransferase encoded by GAME17 within the biosynthetic sequence towards α-tomatine was also demonstrated in an assay containing all steroidal glycosyltransferases (GAME1, 17, 18, 2), the various nucleotide sugar donors (UDP-α-D-galactose, UDP-α-D-glucose, UDP-α-D-xylose) and the aglycone tomatidine resulting in the formation of the final pathway product α-tomatine.
13. γ-tomatine + UDP-α-D-glucose => β1-tomatine + UDP + H+ (EC 2.4.1)
   enzyme: γ-tomatine glucosyltransferase [Solanum lycopersicum], encoded by GAME18; evidence: PMID 23788733. Note: The cDNA of GAME18 (Glycoalkaloid metabolism 18), a gene annotated to encode for a steroidal alkaloid glucosyltransferase in Solanum lycopersicum, was identified and recombinant expressed in E. coli, partially purified and studied with regard to substrate specificity and catalytic properties. GAME18 belongs to a group of genes which are clustered on chromosome 7 and are coexpressed with the tomatidine galactosyltransferase encoded by GAME1 being involved in the biosynthesis of the steroidal alkaloid α-tomatine. The recombinant GAME18 encoded protein demonstrated in in vitro feeding experiments a pronounced specificity towards γ-tomatine and UDP-α-D-glucose generating β1-tomatine and accepted no other partially glycosylated alkaloidal intermediates. In addition, virus-induced gene silencing (VIGS) of GAME18 caused the accumulation of γ-tomatine indicating the involvement in the formation of the lycotetraose moiety of α-tomatine by the GAME18 encoded protein. The molecular function of the γ-tomatine glucosyltransferase encoded by GAME18 within the biosynthetic sequence towards α-tomatine was also demonstrated in an assay containing all steroidal glycosyltransferases (GAME1, 17, 18, 2), the various nucleotide sugar donors (UDP-α-D-galactose, UDP-α-D-glucose, UDP-α-D-xylose) and the aglycone tomatidine resulting in the formation of the final pathway product α-tomatine.
14. β1-tomatine + UDP-α-D-xylose => α-tomatine + UDP + H+ (EC 2.4.2)
   enzyme: β1-tomatine xylosyltransferase [Solanum lycopersicum], encoded by GAME2; evidence: PMID 23788733. Note: The cDNA of GAME2 (Glycoalkaloid metabolism 2), a gene presumably encoding for a steroidal alkaloid glycosyltransferase in Solanum lycopersicum, was identified and recombinant expressed in E. coli, partially purified and studied with regard to substrate specificity and catalytic properties. GAME2 belongs to a group of genes which are clustered on chromosome 7 and are coexpressed with the tomatidine galactosyltransferase encoded by GAME1 being involved in the biosynthesis of the steroidal alkaloid α-tomatine. In vitro assays of the recombinant GAME2 encoded protein revealed a distinct specificity towards β1-tomatine and UDP-α-D-xylose generating the final product of the pathway α-tomatine. Other partially glycosylated alkaloidal intermediates such as tomatidine galactoside or γ-tomatine were not accepted as substrates. The molecular function of the β1-tomatine xylosyltransferase encoded by GAME2 within the biosynthetic sequence towards α-tomatine was also demonstrated in an assay containing all steroidal glycosyltransferases (GAME1, 17, 18, 2), the various nucleotide sugar donors (UDP-α-D-galactose, UDP-α-D-glucose, UDP-α-D-xylose) and the aglycone tomatidine resulting in the formation of the final pathway product α-tomatine.

Genes (11): GAME6, Soltu.DM.07G014190, GAME8, PGA1, Soltu.DM.06G018370, GAME4, GAME12, GAME1, GAME17, GAME18, GAME2

The pathway described above is: α-tomatine biosynthesis

Identifier: PWY18C3-3
Pathway class: Alkaloid Biosynthesis
Part of: superpathway of glycoalkaloid metabolism (Solanaceae)
Linked pathways: cholesterol -> cholesterol biosynthesis (plants, early side-chain reductase)
Expected taxonomic range: Solanaceae
References: PMID 17090106, 22069686, 25556315, 1390841, 18944982, 18624637, 10477313, 24079774, 25821990, 18266924, 19053181, 18441227, 23941899, 20113441, 15053555, 19415927, 23788733, 23473422, 22180624

Summary:
The staple vegetable crops tomato (Solanum lycopersicum) and potato (Solanum tuberosum) are a significant part of the daily diet worldwide. However, despite their importance as source for starch (energy), protein, fiber and vitamins, these vegetables also contain specialized (secondary) metabolites with adverse nutritive properties [PMID 17090106]. The steroidal glycoalkaloids such as α-tomatine and derivatives thereof described in this pathway are also labeled as antinutritional compounds [PMID 23788733] which cannot completely be removed from food [PMID 17090106]. By exceeding certain concentrations in the diet steroidal glycoalkaloids may become toxic, causing digestive problems and impede the absorption of nutrients [PMID 22069686, 25556315]. α-Tomatine and derivatives have been found to disrupt the integrity of membranes causing the leakage of electrolytes and subsequent depolarization of membrane potential [PMID 1390841]. However, steroidal alkaloids have also been reported to serve as phytoanticipins and provide a protective shield against a broad range of pathogens including bacteria and fungi. They have also been shown to be effective against herbivorous animals and may act as phytoalexins against competing plants [PMID 18944982, 18624637]. A number of fungal and bacterial pathogens have developed a detoxifying response towards steroidal glycoalkaloids by attacking the lycotetraose moiety of α-tomatine, a modification which may reduce the toxicity for the attackers (see α-tomatine degradation) [PMID 18944982, 10477313]. Moreover, tomato steroidal alkaloids such as the aglycon 26-amino-furostanol, the glycosylated α-tomatine and other Solanaceae glycoalkaloids have been proven to possess many beneficial traits for humans and exhibit anticarcinogenic, cardioprotective and immunostimulating properties (summarized in [PMID 24079774, 25821990]). More than 120 steroidal glycoalkaloids have been observed in various organs of tomato and potato [PMID 18266924, 19053181, 18441227, 23941899, 20113441]. Whereas α-chaconine and α-solanine are the principal glycoalkaloids found in Solanum tuberosum (see α-solanine/α-chaconine biosynthesis), α-tomatine (this pathway) is the major steroidal glycoalkaloid in green tissues (leaves and fruits) of Solanum lycopersicum [PMID 15053555]. The tomato pathway(s) that, with the onset of fruit maturation, lead to further decorated steroidal glycoalkaloids such as esculeoside A are largely unknown but a number of derivatives of α-tomatine have been identified by metabolic profiling [PMID 23788733, 19415927]. The 10 genes involved in the biosynthesis of α-tomatine (see also solasodine biosynthesis) in Solanum lycopersicum are mostly organized in gene clusters on chromosome 7 (6 genes) and chromosome 12 (2 genes) [PMID 23788733]. The reaction that generates tomatidine from solasodine has not yet been elucidated but the subsequent series of glycosylations adding the lycotetraose to tomatidine could be experimentally verified. The GAME1 encoded tomatidine 3-O-galactosyltransferase [PMID 23788733, 22180624] first adds α-D-galactopyranose which is followed by two glucosylations carried out by the GAME17 and GAME18 encoded tomatine galactoside glucosyltransferase and γ-tomatine glucosyltransferase, respectively [PMID 23788733]. The last step in the pathway that generates the final product α-tomatine is catalyzed by the GAME2 encoded β1-tomatine xylosyltransferase [PMID 23788733]. The in vitro activity of all the glycosyltransferases have been demonstrated with recombinant proteins expressed in E. coli and in vivo in mutants devoid of the respective GAME genes [PMID 23788733, 22180624].
